Chloride transport protein 6 (gene CLCN6, UniProt P51797, HMDBP08188, locus 1p36); also called Chloride channel protein 6, ClC-6

Organism: Homo sapiens
Location: Endosome membrane; Multi-pass membrane protein
General function: Involved in ion channel activity
Specific function: Chloride transport protein, initially identified as voltage-gated chloride channel. The presence of the conserved gating glutamate residues suggests that is functions as antiporter.
Domains: CBS (PF00571), Voltage_CLC (PF00654)

Associated metabolites
Chloride ion

Gene Ontology
Biological process: cell volume homeostasis; signal transduction
Cellular component: integral to membrane; endosome membrane
Component: membrane; cell part
Function: transmembrane transporter activity; transporter activity; chloride channel activity; substrate-specific transmembrane transporter activity; ion transmembrane transporter activity; ion channel activity; anion channel activity; voltage-gated chloride channel activity
Molecular function: ATP binding; antiporter activity; voltage-gated chloride channel activity
Process: transmembrane transport; inorganic anion transport; anion transport; ion transport; transport; establishment of localization; chloride transport

References
PMID 14702039, PMID 15489334, PMID 16710414, PMID 12168954, PMID 7584044, PMID 10198195, PMID 8543009, PMID 9224655, PMID 10500249, PMID 17534424